Mannose-6-phosphate (cpd36828) in ModelSEED biochemistry

formula C6H11O9P, charge -2; SMILES O=C[C@@H](O)[C@@H](O)[C@H](O)[C@H](O)COP(=O)([O-])[O-]; InChIKey VFRROHXSMXFLSN-KVTDHHQDSA-L

Synonyms: D-mannose-6-P

MetaCyc Mannose-6-phosphate

Formed in:
- H+ [inside] + MANNOSE [outside] + PTSH-PHOSPHORYLATED [inside] <=> Protein-Histidines [inside] + Mannose-6-phosphate [inside] (rxn45911)
Consumed in:
- H2O + Mannose-6-phosphate <=> Phosphate + MANNOSE (rxn43422)